valencene synthase
EC 4.2.3.73
Class: Lyases > Carbon-oxygen lyases > Acting on phosphates
Systematic name: (2E,6E)-farnesyl-diphosphate diphosphate-lyase (valencene-forming)

Reaction:
  (2E,6E)-farnesyl diphosphate = (+)-valencene + diphosphate

Reactions in KEGG:
  trans,trans-Farnesyl diphosphate <=> (+)-Valencene + Diphosphate (R08691)

Substrates:
  (2E,6E)-farnesyl diphosphate

Products:
  (+)-valencene; diphosphate

Pathways:
  Sesquiterpenoid and triterpenoid biosynthesis (map00909)

Comment:
  The recombinant enzyme from Vitis vinifera gave 49.5% (+)-valencene and 35.5% (-)-7-epi-alpha-selinene. Initial cyclization gives (+)-germacrene A in an enzyme bound form which is not released to the medium.

Orthologs:
  valencene/7-epi-alpha-selinene synthase (TPS1, K14181)

History:
  EC 4.2.3.73 created 2011

References:
  Lucker J et al. Vitis vinifera terpenoid cyclases: functional identification of two sesquiterpene synthase cDNAs encoding (+)-valencene synthase and (-)-germacrene D synthase and expression of mono- and sesquiterpene synthases in grapevine flowers and berries. Phytochemistry 65:2649-59 (2004) PMID:15464152
